Text mining of the figure suggests these Homo sapiens genes: CD4, HLA-DRB1, IRF3, TBK1, CGAS, CPSF6

Caption: The schematic of HIV-1’s innate immune evasion in CA-dependent pathway. After the invasion, CA protects the HIV-1 virus after the invasion from innate immune recognition and ensures it translocates into the nucleus to complete its lifecycle. Alteration of CA formation and CA- interaction by genetic mutation or CA inhibitor could induce host cell IFN secretion through the cGAS-STING signal pathway. Disrupting CA interaction with CypA, CPSF6 will stimulate NF-κB activity, and downstream IFN response leads to defects in HIV-1’s infectivity. Furthermore, CA-CypA interaction is essential for counteracting with Trim5α to keep the CA core intact and inhibit Trim5α-induced immune response through the NF-κB signal pathway.
Paper: Human immunodeficiency virus-1 core: The Trojan horse in virus–host interaction. Wei Wang, et al. Front Microbiol. 2022;13:1002476. PMC9465167, F1
Pathway figure: Human immunodeficiency virus-1 core: The Trojan horse in virus–host interaction
